iJO1366: Glycerophospholipid Metabolism (part 1 of 2)
Organism: Escherichia coli str. K-12 substr. MG1655
246 reactions and 24 genes.

1. Acyl-(acyl carrier protein):phosphate acyltransferase (C12:0)
   Dodecanoyl-ACP (n-C12:0ACP) + H+ + Phosphate → Acyl carrier protein + Dodecanoly-phosphate (n-C12:0)  (cytosol)
   Genes: acpP [b1094] and plsX [b1090]

2. Acyl-phosphate:glycerol-3-phosphate acyltransferase (C12:0)
   Dodecanoly-phosphate (n-C12:0) + Glycerol 3-phosphate → 1-dodecanoyl-sn-glycerol 3-phosphate + H+ + Phosphate  (cytosol)
   Genes: plsY [b3059]

3. 1-tetradecanoyl-sn-glycerol 3-phosphate O-acyltransferase (n-C12:0), EC 2.3.1.51
   1-dodecanoyl-sn-glycerol 3-phosphate + Dodecanoyl-ACP (n-C12:0ACP) → Acyl carrier protein + 1,2-didodecanoyl-sn-glycerol 3-phosphate  (cytosol)
   Genes: plsC [b3018]

4. CDP-diacylglycerol synthetase (n-C12:0), EC 2.7.7.41
   CTP + H+ + 1,2-didodecanoyl-sn-glycerol 3-phosphate → CDP-1,2-didodecanoylglycerol + Diphosphate  (cytosol)
   Genes: cdsA [b0175]

5. CDP-Diacylglycerol pyrophostatase (n-C12:0), EC 3.6.1.26
   CDP-1,2-didodecanoylglycerol + H2O → CMP + 2 H+ + 1,2-didodecanoyl-sn-glycerol 3-phosphate  (cytosol)
   Genes: cdh [b3918]

6. Phosphatidate phosphatase (n-C12:0)
   H2O + 1,2-didodecanoyl-sn-glycerol 3-phosphate → 1,2-Diacyl-sn-glycerol (didodecanoyl, n-C12:0) + Phosphate  (cytosol)
   Genes: pgpB [b1278]

7. Diacylglycerol kinase (n-C12:0)
   1,2-Diacyl-sn-glycerol (didodecanoyl, n-C12:0) + ATP → ADP + H+ + 1,2-didodecanoyl-sn-glycerol 3-phosphate  (cytosol)
   Genes: dgkA [b4042]

8. Phosphatidylglycerol synthase (n-C12:0), EC 2.7.8.5
   CDP-1,2-didodecanoylglycerol + Glycerol 3-phosphate → CMP + H+ + Phosphatidylglycerophosphate (didodecanoyl, n-C12:0)  (cytosol)
   Genes: pgsA [b1912]

9. Phosphatidylglycerol phosphate phosphatase (n-C14:0), EC 3.1.3.27
   H2O + Phosphatidylglycerophosphate (didodecanoyl, n-C12:0) → Phosphatidylglycerol (didodecanoyl, n-C12:0) + Phosphate  (cytosol)
   Genes: pgpB [b1278] or pgpA [b0418]

10. Lysophospholipase L2 (acyltransferase, 2-acyl-glycerophosphoethanolamine, n-C12:0)
   2-Acyl-sn-glycero-3-phosphoethanolamine (n-C12:0) + Phosphatidylglycerol (didodecanoyl, n-C12:0) → Acyl phosphatidylglycerol (n-C12:0) + Sn-Glycero-3-phosphoethanolamine  (cytosol)
   Genes: pldB [b3825]

11. Glycerophosphodiester phosphodiesterase (Glycerophosphoethanolamine), EC 3.1.4.46, 3.1.4.2
   Sn-Glycero-3-phosphoethanolamine + H2O → Ethanolamine + Glycerol 3-phosphate + H+  (cytosol)
   Genes: ugpQ [b3449]

12. Acyl-phosphate:glycerol-3-phosphate acyltransferase (C14:0)
   Glycerol 3-phosphate + Tetradecanoyl-phosphate (n-C14:0) → 1-tetradecanoyl-sn-glycerol 3-phosphate + H+ + Phosphate  (cytosol)
   Genes: plsY [b3059]

13. 1-tetradecanoyl-sn-glycerol 3-phosphate O-acyltransferase (n-C14:0), EC 2.3.1.51
   1-tetradecanoyl-sn-glycerol 3-phosphate + Myristoyl-ACP (n-C14:0ACP) → Acyl carrier protein + 1,2-ditetradecanoyl-sn-glycerol 3-phosphate  (cytosol)
   Genes: plsC [b3018]

14. CDP-diacylglycerol synthetase (n-C14:0), EC 2.7.7.41
   CTP + H+ + 1,2-ditetradecanoyl-sn-glycerol 3-phosphate → CDP-1,2-ditetradecanoylglycerol + Diphosphate  (cytosol)
   Genes: cdsA [b0175]

15. CDP-Diacylglycerol pyrophostatase (n-C14:0), EC 3.6.1.26
   CDP-1,2-ditetradecanoylglycerol + H2O → CMP + 2 H+ + 1,2-ditetradecanoyl-sn-glycerol 3-phosphate  (cytosol)
   Genes: cdh [b3918]

16. Phosphatidate phosphatase (n-C14:0)
   H2O + 1,2-ditetradecanoyl-sn-glycerol 3-phosphate → 1,2-Diacyl-sn-glycerol (ditetradecanoyl, n-C14:0) + Phosphate  (cytosol)
   Genes: pgpB [b1278]

17. Diacylglycerol kinase (n-C14:0)
   1,2-Diacyl-sn-glycerol (ditetradecanoyl, n-C14:0) + ATP → ADP + H+ + 1,2-ditetradecanoyl-sn-glycerol 3-phosphate  (cytosol)
   Genes: dgkA [b4042]

18. Phosphatidylglycerol synthase (n-C14:0)
   CDP-1,2-ditetradecanoylglycerol + Glycerol 3-phosphate → CMP + H+ + Phosphatidylglycerophosphate (ditetradecanoyl, n-C14:0)  (cytosol)
   Genes: pgsA [b1912]

19. Phosphatidylglycerol phosphate phosphatase (n-C14:0)
   H2O + Phosphatidylglycerophosphate (ditetradecanoyl, n-C14:0) → Phosphatidylglycerol (ditetradecanoyl, n-C14:0) + Phosphate  (cytosol)
   Genes: pgpB [b1278] or pgpA [b0418]

20. Lysophospholipase L2 (acyltransferase, 2-acyl-glycerophosphoethanolamine, n-C14:0)
   2-Acyl-sn-glycero-3-phosphoethanolamine (n-C14:0) + Phosphatidylglycerol (ditetradecanoyl, n-C14:0) → Acyl phosphatidylglycerol (n-C14:0) + Sn-Glycero-3-phosphoethanolamine  (cytosol)
   Genes: pldB [b3825]

21. Lysophospholipase L2 (acyltransferase, 2-acyl-glycerophosphoglycerol, n-C14:0)
   2-Acyl-sn-glycero-3-phosphoglycerol (n-C14:0) + Phosphatidylglycerol (ditetradecanoyl, n-C14:0) → Acyl phosphatidylglycerol (n-C14:0) + Glycerophosphoglycerol  (cytosol)
   Genes: pldB [b3825]

22. Glycerophosphodiester phosphodiesterase (Glycerophosphoglycerol), EC 3.1.4.46
   Glycerophosphoglycerol + H2O → Glycerol 3-phosphate + Glycerol + H+  (cytosol)
   Genes: ugpQ [b3449]

23. Acyl-phosphate:glycerol-3-phosphate acyltransferase (C14:1)
   Glycerol 3-phosphate + Tetradecanoyl-phosphate (n-C14:1) → 1-tetradec-7-enoyl-sn-glycerol 3-phosphate + H+ + Phosphate  (cytosol)
   Genes: plsY [b3059]

24. 1-tetradec-7-enoyl-sn-glycerol 3-phosphate O-acyltransferase (n-C14:1), EC 2.3.1.51
   1-tetradec-7-enoyl-sn-glycerol 3-phosphate + Cis-tetradec-7-enoyl-[acyl-carrier protein] (n-C14:1) → Acyl carrier protein + 1,2-ditetradec-7-enoyl-sn-glycerol 3-phosphate  (cytosol)
   Genes: plsC [b3018]

25. CDP-diacylglycerol synthetase (n-C14:1), EC 2.7.7.41
   CTP + H+ + 1,2-ditetradec-7-enoyl-sn-glycerol 3-phosphate → CDP-1,2-ditetradec-7-enoylglycerol + Diphosphate  (cytosol)
   Genes: cdsA [b0175]

26. CDP-Diacylglycerol pyrophostatase (n-C14:1), EC 3.6.1.26
   CDP-1,2-ditetradec-7-enoylglycerol + H2O → CMP + 2 H+ + 1,2-ditetradec-7-enoyl-sn-glycerol 3-phosphate  (cytosol)
   Genes: cdh [b3918]

27. Phosphatidate phosphatase (n-C14:1)
   H2O + 1,2-ditetradec-7-enoyl-sn-glycerol 3-phosphate → 1,2-Diacyl-sn-glycerol (ditetradec-7-enoyl, n-C14:1) + Phosphate  (cytosol)
   Genes: pgpB [b1278]

28. Diacylglycerol kinase (n-C14:1)
   1,2-Diacyl-sn-glycerol (ditetradec-7-enoyl, n-C14:1) + ATP → ADP + H+ + 1,2-ditetradec-7-enoyl-sn-glycerol 3-phosphate  (cytosol)
   Genes: dgkA [b4042]

29. Phosphatidylglycerol synthase (n-C14:1)
   CDP-1,2-ditetradec-7-enoylglycerol + Glycerol 3-phosphate → CMP + H+ + Phosphatidylglycerophosphate (ditetradec-7-enoyl, n-C14:1)  (cytosol)
   Genes: pgsA [b1912]

30. Phosphatidylglycerol phosphate phosphatase (n-C14:1)
   H2O + Phosphatidylglycerophosphate (ditetradec-7-enoyl, n-C14:1) → Phosphatidylglycerol (ditetradec-7-enoyl, n-C14:1) + Phosphate  (cytosol)
   Genes: pgpB [b1278] or pgpA [b0418]

31. Lysophospholipase L2 (acyltransferase, 2-acyl-glycerophosphoethanolamine, n-C14:1)
   2-Acyl-sn-glycero-3-phosphoethanolamine (n-C14:1) + Phosphatidylglycerol (ditetradec-7-enoyl, n-C14:1) → Acyl phosphatidylglycerol (n-C14:1) + Sn-Glycero-3-phosphoethanolamine  (cytosol)
   Genes: pldB [b3825]

32. Lysophospholipase L2 (acyltransferase, 2-acyl-glycerophosphoglycerol, n-C14:1)
   2-Acyl-sn-glycero-3-phosphoglycerol (n-C14:1) + Phosphatidylglycerol (ditetradec-7-enoyl, n-C14:1) → Acyl phosphatidylglycerol (n-C14:1) + Glycerophosphoglycerol  (cytosol)
   Genes: pldB [b3825]

33. Phosphatidylserine syntase (n-C14:1)
   CDP-1,2-ditetradec-7-enoylglycerol + L-Serine → CMP + H+ + Phosphatidylserine (ditetradec-7-enoyl, n-C14:1)  (cytosol)
   Genes: pssA [b2585]

34. Phosphatidylserine decarboxylase (n-C14:1)
   H+ + Phosphatidylserine (ditetradec-7-enoyl, n-C14:1) → CO2 + Phosphatidylethanolamine (ditetradec-7-enoyl, n-C14:1)  (cytosol)
   Genes: psd [b4160]

35. Acyl-phosphate:glycerol-3-phosphate acyltransferase (C16:0)
   Glycerol 3-phosphate + Hexadecanoyl-phosphate (n-C16:0) → 1-hexadecanoyl-sn-glycerol 3-phosphate + H+ + Phosphate  (cytosol)
   Genes: plsY [b3059]

36. 1-hexadecanoyl-sn-glycerol 3-phosphate O-acyltransferase (n-C16:0), EC 2.3.1.51
   1-hexadecanoyl-sn-glycerol 3-phosphate + Palmitoyl-ACP (n-C16:0ACP) → Acyl carrier protein + 1,2-dihexadecanoyl-sn-glycerol 3-phosphate  (cytosol)
   Genes: plsC [b3018]

37. CDP-diacylglycerol synthetase (n-C16:0), EC 2.7.7.41
   CTP + H+ + 1,2-dihexadecanoyl-sn-glycerol 3-phosphate → CDP-1,2-dihexadecanoylglycerol + Diphosphate  (cytosol)
   Genes: cdsA [b0175]

38. CDP-Diacylglycerol pyrophostatase (n-C16:0), EC 3.6.1.26
   CDP-1,2-dihexadecanoylglycerol + H2O → CMP + 2 H+ + 1,2-dihexadecanoyl-sn-glycerol 3-phosphate  (cytosol)
   Genes: cdh [b3918]

39. Phosphatidate phosphatase (n-C16:0), EC 3.1.3.4
   H2O + 1,2-dihexadecanoyl-sn-glycerol 3-phosphate → 1,2-Diacyl-sn-glycerol (dihexadecanoyl, n-C16:0) + Phosphate  (cytosol)
   Genes: pgpB [b1278]

40. Diacylglycerol kinase (n-C16:0), EC 2.7.1.107
   1,2-Diacyl-sn-glycerol (dihexadecanoyl, n-C16:0) + ATP → ADP + H+ + 1,2-dihexadecanoyl-sn-glycerol 3-phosphate  (cytosol)
   Genes: dgkA [b4042]

41. Phosphatidylglycerol synthase (n-C16:0), EC 2.7.8.5
   CDP-1,2-dihexadecanoylglycerol + Glycerol 3-phosphate → CMP + H+ + Phosphatidylglycerophosphate (dihexadecanoyl, n-C16:0)  (cytosol)
   Genes: pgsA [b1912]

42. Phosphatidylglycerol phosphate phosphatase (n-C16:0), EC 3.1.3.27
   H2O + Phosphatidylglycerophosphate (dihexadecanoyl, n-C16:0) → Phosphatidylglycerol (dihexadecanoyl, n-C16:0) + Phosphate  (cytosol)
   Genes: pgpA [b0418] or pgpB [b1278]

43. Lysophospholipase L2 (acyltransferase, 2-acyl-glycerophosphoethanolamine, n-C16:0)
   2-Acyl-sn-glycero-3-phosphoethanolamine (n-C16:0) + Phosphatidylglycerol (dihexadecanoyl, n-C16:0) → Acyl phosphatidylglycerol (n-C16:0) + Sn-Glycero-3-phosphoethanolamine  (cytosol)
   Genes: pldB [b3825]

44. Lysophospholipase L2 (acyltransferase, 2-acyl-glycerophosphoglycerol, n-C16:0)
   2-Acyl-sn-glycero-3-phosphoglycerol (n-C16:0) + Phosphatidylglycerol (dihexadecanoyl, n-C16:0) → Acyl phosphatidylglycerol (n-C16:0) + Glycerophosphoglycerol  (cytosol)
   Genes: pldB [b3825]

45. Phosphatidylserine syntase (n-C16:0), EC 2.7.8.8
   CDP-1,2-dihexadecanoylglycerol + L-Serine → CMP + H+ + Phosphatidylserine (dihexadecanoyl, n-C16:0)  (cytosol)
   Genes: pssA [b2585]

46. Phosphatidylserine decarboxylase (n-C16:0), EC 4.1.1.65
   H+ + Phosphatidylserine (dihexadecanoyl, n-C16:0) → CO2 + Phosphatidylethanolamine (dihexadecanoyl, n-C16:0)  (cytosol)
   Genes: psd [b4160]

47. Acyl-phosphate:glycerol-3-phosphate acyltransferase (C16:1)
   Glycerol 3-phosphate + Hexadecanoyl-phosphate (n-C16:1) → 1-hexadec-9-enoyl-sn-glycerol 3-phosphate + H+ + Phosphate  (cytosol)
   Genes: plsY [b3059]

48. 1-hexadec-7-enoyl-sn-glycerol 3-phosphate O-acyltransferase (n-C16:1), EC 2.3.1.51
   1-hexadec-9-enoyl-sn-glycerol 3-phosphate + Cis-hexadec-9-enoyl-[acyl-carrier protein] (n-C16:1) → Acyl carrier protein + 1,2-dihexadec-9-enoyl-sn-glycerol 3-phosphate  (cytosol)
   Genes: plsC [b3018]

49. CDP-diacylglycerol synthetase (n-C16:1), EC 2.7.7.41
   CTP + H+ + 1,2-dihexadec-9-enoyl-sn-glycerol 3-phosphate → CDP-1,2-dihexadec-9-enoylglycerol + Diphosphate  (cytosol)
   Genes: cdsA [b0175]

50. CDP-Diacylglycerol pyrophostatase (n-C16:1), EC 3.6.1.26
   CDP-1,2-dihexadec-9-enoylglycerol + H2O → CMP + 2 H+ + 1,2-dihexadec-9-enoyl-sn-glycerol 3-phosphate  (cytosol)
   Genes: cdh [b3918]

51. Phosphatidate phosphatase (n-C16:1)
   H2O + 1,2-dihexadec-9-enoyl-sn-glycerol 3-phosphate → 1,2-Diacyl-sn-glycerol (dihexadec-9-enoyl, n-C16:1) + Phosphate  (cytosol)
   Genes: pgpB [b1278]

52. Diacylglycerol kinase (n-C16:1)
   1,2-Diacyl-sn-glycerol (dihexadec-9-enoyl, n-C16:1) + ATP → ADP + H+ + 1,2-dihexadec-9-enoyl-sn-glycerol 3-phosphate  (cytosol)
   Genes: dgkA [b4042]

53. Phosphatidylglycerol synthase (n-C16:1), EC 2.7.8.5
   CDP-1,2-dihexadec-9-enoylglycerol + Glycerol 3-phosphate → CMP + H+ + Phosphatidylglycerophosphate (dihexadec-9-enoyl, n-C16:1)  (cytosol)
   Genes: pgsA [b1912]

54. Phosphatidylglycerol phosphate phosphatase (n-C16:1), EC 3.1.3.27
   H2O + Phosphatidylglycerophosphate (dihexadec-9-enoyl, n-C16:1) → Phosphatidylglycerol (dihexadec-9-enoyl, n-C16:1) + Phosphate  (cytosol)
   Genes: pgpB [b1278] or pgpA [b0418]

55. Cyclopropane fatty acid synthase (Phosphatidylglycerol, n-C16:0), EC 2.1.1.79
   2 S-Adenosyl-L-methionine + Phosphatidylglycerol (dihexadec-9-enoyl, n-C16:1) → 2 S-Adenosyl-L-homocysteine + Cyclopropane phosphatidylglycerol (dihexadec-9,10-cyclo-anoyl, n-C16:0 cyclo) + 2 H+  (cytosol)
   Genes: cfa [b1661]

56. Lysophospholipase L2 (acyltransferase, 2-acyl-glycerophosphoethanolamine, n-C16:1)
   2-Acyl-sn-glycero-3-phosphoethanolamine (n-C16:1) + Phosphatidylglycerol (dihexadec-9-enoyl, n-C16:1) → Acyl phosphatidylglycerol (n-C16:1) + Sn-Glycero-3-phosphoethanolamine  (cytosol)
   Genes: pldB [b3825]

57. Lysophospholipase L2 (acyltransferase, 2-acyl-glycerophosphoglycerol, n-C16:1)
   2-Acyl-sn-glycero-3-phosphoglycerol (n-C16:1) + Phosphatidylglycerol (dihexadec-9-enoyl, n-C16:1) → Acyl phosphatidylglycerol (n-C16:1) + Glycerophosphoglycerol  (cytosol)
   Genes: pldB [b3825]

58. Phosphatidylserine syntase (n-C16:1), EC 2.7.8.8
   CDP-1,2-dihexadec-9-enoylglycerol + L-Serine → CMP + H+ + Phosphatidylserine (dihexadec-9-enoyl, n-C16:1)  (cytosol)
   Genes: pssA [b2585]

59. Phosphatidylserine decarboxylase (n-C16:1), EC 4.1.1.65
   H+ + Phosphatidylserine (dihexadec-9-enoyl, n-C16:1) → CO2 + Phosphatidylethanolamine (dihexadec-9enoyl, n-C16:1)  (cytosol)
   Genes: psd [b4160]

60. Cyclopropane fatty acid synthase (Phosphatidylethanolamine, n-C16:0), EC 2.1.1.79
   2 S-Adenosyl-L-methionine + Phosphatidylethanolamine (dihexadec-9enoyl, n-C16:1) → 2 S-Adenosyl-L-homocysteine + Cyclopropane phosphatidylethanolamine (dihexadec-9,10-cyclo-anoyl, n-C16:0 cyclo) + 2 H+  (cytosol)
   Genes: cfa [b1661]

61. Acyl-phosphate:glycerol-3-phosphate acyltransferase (C18:0)
   Glycerol 3-phosphate + Octadecanoyl-phosphate (n-C18:0) → 1-octadecanoyl-sn-glycerol 3-phosphate + H+ + Phosphate  (cytosol)
   Genes: plsY [b3059]

62. 1-octadecanoyl-sn-glycerol 3-phosphate O-acyltransferase (n-C18:0), EC 2.3.1.51
   1-octadecanoyl-sn-glycerol 3-phosphate + Octadecanoyl-ACP (n-C18:0ACP) → Acyl carrier protein + 1,2-dioctadecanoyl-sn-glycerol 3-phosphate  (cytosol)
   Genes: plsC [b3018]

63. CDP-diacylglycerol synthetase (n-C18:0), EC 2.7.7.41
   CTP + H+ + 1,2-dioctadecanoyl-sn-glycerol 3-phosphate → CDP-1,2-dioctadecanoylglycerol + Diphosphate  (cytosol)
   Genes: cdsA [b0175]

64. CDP-Diacylglycerol pyrophostatase (n-C18:0), EC 3.6.1.26
   CDP-1,2-dioctadecanoylglycerol + H2O → CMP + 2 H+ + 1,2-dioctadecanoyl-sn-glycerol 3-phosphate  (cytosol)
   Genes: cdh [b3918]

65. Phosphatidate phosphatase (n-C18:0)
   H2O + 1,2-dioctadecanoyl-sn-glycerol 3-phosphate → 1,2-Diacyl-sn-glycerol (dioctadecanoyl, n-C18:0) + Phosphate  (cytosol)
   Genes: pgpB [b1278]

66. Diacylglycerol kinase (n-C18:0)
   1,2-Diacyl-sn-glycerol (dioctadecanoyl, n-C18:0) + ATP → ADP + H+ + 1,2-dioctadecanoyl-sn-glycerol 3-phosphate  (cytosol)
   Genes: dgkA [b4042]

67. Phosphatidylglycerol synthase (n-C18:0), EC 2.7.8.5
   CDP-1,2-dioctadecanoylglycerol + Glycerol 3-phosphate → CMP + H+ + Phosphatidylglycerophosphate (dioctadecanoyl, n-C18:0)  (cytosol)
   Genes: pgsA [b1912]

68. Phosphatidylglycerol phosphate phosphatase (n-C18:0), EC 3.1.3.27
   H2O + Phosphatidylglycerophosphate (dioctadecanoyl, n-C18:0) → Phosphatidylglycerol (dioctadecanoyl, n-C18:0) + Phosphate  (cytosol)
   Genes: pgpA [b0418] or pgpB [b1278]

69. Lysophospholipase L2 (acyltransferase, 2-acyl-glycerophosphoethanolamine, n-C18:0)
   2-Acyl-sn-glycero-3-phosphoethanolamine (n-C18:0) + Phosphatidylglycerol (dioctadecanoyl, n-C18:0) → Acyl phosphatidylglycerol (n-C18:0) + Sn-Glycero-3-phosphoethanolamine  (cytosol)
   Genes: pldB [b3825]

70. Lysophospholipase L2 (acyltransferase, 2-acyl-glycerophosphoglycerol, n-C18:0)
   2-Acyl-sn-glycero-3-phosphoglycerol (n-C18:0) + Phosphatidylglycerol (dioctadecanoyl, n-C18:0) → Acyl phosphatidylglycerol (n-C18:0) + Glycerophosphoglycerol  (cytosol)
   Genes: pldB [b3825]

71. Phosphatidylserine syntase (n-C18:0), EC 2.7.8.8
   CDP-1,2-dioctadecanoylglycerol + L-Serine → CMP + H+ + Phosphatidylserine (dioctadecanoyl, n-C18:0)  (cytosol)
   Genes: pssA [b2585]

72. Phosphatidylserine decarboxylase (n-C18:0), EC 4.1.1.65
   H+ + Phosphatidylserine (dioctadecanoyl, n-C18:0) → CO2 + Phosphatidylethanolamine (dioctadecanoyl, n-C18:0)  (cytosol)
   Genes: psd [b4160]

73. Acyl-phosphate:glycerol-3-phosphate acyltransferase (C18:1)
   Glycerol 3-phosphate + Octadecanoyl-phosphate (n-C18:1) → 1-octadec-11-enoyl-sn-glycerol 3-phosphate + H+ + Phosphate  (cytosol)
   Genes: plsY [b3059]

74. 1-octadec-7-enoyl-sn-glycerol 3-phosphate O-acyltransferase (n-C18:1), EC 2.3.1.51
   1-octadec-11-enoyl-sn-glycerol 3-phosphate + Cis-octadec-11-enoyl-[acyl-carrier protein] (n-C18:1) → Acyl carrier protein + 1,2-dioctadec-11-enoyl-sn-glycerol 3-phosphate  (cytosol)
   Genes: plsC [b3018]

75. CDP-diacylglycerol synthetase (n-C18:1), EC 2.7.7.41
   CTP + H+ + 1,2-dioctadec-11-enoyl-sn-glycerol 3-phosphate → CDP-1,2-dioctadec-11-enoylglycerol + Diphosphate  (cytosol)
   Genes: cdsA [b0175]

76. CDP-Diacylglycerol pyrophostatase (n-C18:1), EC 3.6.1.26
   CDP-1,2-dioctadec-11-enoylglycerol + H2O → CMP + 2 H+ + 1,2-dioctadec-11-enoyl-sn-glycerol 3-phosphate  (cytosol)
   Genes: cdh [b3918]

77. Phosphatidate phosphatase (n-C18:1)
   H2O + 1,2-dioctadec-11-enoyl-sn-glycerol 3-phosphate → 1,2-Diacyl-sn-glycerol (dioctadec-11-enoyl, n-C18:1) + Phosphate  (cytosol)
   Genes: pgpB [b1278]

78. Diacylglycerol kinase (n-C18:1)
   1,2-Diacyl-sn-glycerol (dioctadec-11-enoyl, n-C18:1) + ATP → ADP + H+ + 1,2-dioctadec-11-enoyl-sn-glycerol 3-phosphate  (cytosol)
   Genes: dgkA [b4042]

79. Phosphatidylglycerol synthase (n-C18:1), EC 2.7.8.5
   CDP-1,2-dioctadec-11-enoylglycerol + Glycerol 3-phosphate → CMP + H+ + Phosphatidylglycerophosphate (dioctadec-11-enoyl, n-C18:1)  (cytosol)
   Genes: pgsA [b1912]

80. Phosphatidylglycerol phosphate phosphatase (n-C18:1), EC 3.1.3.27
   H2O + Phosphatidylglycerophosphate (dioctadec-11-enoyl, n-C18:1) → Phosphatidylglycerol (dioctadec-11-enoyl, n-C18:1) + Phosphate  (cytosol)
   Genes: pgpB [b1278] or pgpA [b0418]

81. Cyclopropane fatty acid synthase (Phosphatidylglycerol, n-C18:0), EC 2.1.1.79
   2 S-Adenosyl-L-methionine + Phosphatidylglycerol (dioctadec-11-enoyl, n-C18:1) → 2 S-Adenosyl-L-homocysteine + Cyclopropane phosphatidylglycerol (dioctadec-11,12-cyclo-anoyl, n-C18:0 cyclo) + 2 H+  (cytosol)
   Genes: cfa [b1661]

82. Lysophospholipase L2 (acyltransferase, 2-acyl-glycerophosphoethanolamine, n-C18:1)
   2-Acyl-sn-glycero-3-phosphoethanolamine (n-C18:1) + Phosphatidylglycerol (dioctadec-11-enoyl, n-C18:1) → Acyl phosphatidylglycerol (n-C18:1) + Sn-Glycero-3-phosphoethanolamine  (cytosol)
   Genes: pldB [b3825]

83. Lysophospholipase L2 (acyltransferase, 2-acyl-glycerophosphoglycerol, n-C18:1)
   2-Acyl-sn-glycero-3-phosphoglycerol (n-C18:1) + Phosphatidylglycerol (dioctadec-11-enoyl, n-C18:1) → Acyl phosphatidylglycerol (n-C18:1) + Glycerophosphoglycerol  (cytosol)
   Genes: pldB [b3825]

84. Phosphatidylserine syntase (n-C18:1), EC 2.7.8.8
   CDP-1,2-dioctadec-11-enoylglycerol + L-Serine → CMP + H+ + Phosphatidylserine (dioctadec-11-enoyl, n-C18:1)  (cytosol)
   Genes: pssA [b2585]

85. Phosphatidylserine decarboxylase (n-C18:1), EC 4.1.1.65
   H+ + Phosphatidylserine (dioctadec-11-enoyl, n-C18:1) → CO2 + Phosphatidylethanolamine (dioctadec-11-enoyl, n-C18:1)  (cytosol)
   Genes: psd [b4160]

86. Cyclopropane fatty acid synthase (Phosphatidylethanolamine, n-C18:0), EC 2.1.1.79
   2 S-Adenosyl-L-methionine + Phosphatidylethanolamine (dioctadec-11-enoyl, n-C18:1) → 2 S-Adenosyl-L-homocysteine + Cyclopropane phosphatidylethanolamine (dioctadec-11,12-cyclo-anoyl, n-C18:0 cyclo) + 2 H+  (cytosol)
   Genes: cfa [b1661]

87. Glycerol-3-phosphate acyltransferase (C12:0), EC 2.3.1.15
   Dodecanoyl-ACP (n-C12:0ACP) + Glycerol 3-phosphate → 1-dodecanoyl-sn-glycerol 3-phosphate + Acyl carrier protein  (cytosol)
   Genes: acpP [b1094] and plsB [b4041]

88. Glycerol-3-phosphate acyltransferase (C14:0), EC 2.3.1.15
   Glycerol 3-phosphate + Myristoyl-ACP (n-C14:0ACP) → 1-tetradecanoyl-sn-glycerol 3-phosphate + Acyl carrier protein  (cytosol)
   Genes: acpP [b1094] and plsB [b4041]

89. Glycerol-3-phosphate acyltransferase (C14:1), EC 2.3.1.15
   Glycerol 3-phosphate + Cis-tetradec-7-enoyl-[acyl-carrier protein] (n-C14:1) → 1-tetradec-7-enoyl-sn-glycerol 3-phosphate + Acyl carrier protein  (cytosol)
   Genes: acpP [b1094] and plsB [b4041]

90. Glycerol-3-phosphate acyltransferase (C16:0), EC 2.3.1.15
   Glycerol 3-phosphate + Palmitoyl-ACP (n-C16:0ACP) → 1-hexadecanoyl-sn-glycerol 3-phosphate + Acyl carrier protein  (cytosol)
   Genes: acpP [b1094] and plsB [b4041]

91. Glycerol-3-phosphate acyltransferase (C16:1), EC 2.3.1.15
   Glycerol 3-phosphate + Cis-hexadec-9-enoyl-[acyl-carrier protein] (n-C16:1) → 1-hexadec-9-enoyl-sn-glycerol 3-phosphate + Acyl carrier protein  (cytosol)
   Genes: acpP [b1094] and plsB [b4041]

92. Glycerol-3-phosphate acyltransferase (C18:0), EC 2.3.1.15
   Glycerol 3-phosphate + Octadecanoyl-ACP (n-C18:0ACP) → 1-octadecanoyl-sn-glycerol 3-phosphate + Acyl carrier protein  (cytosol)
   Genes: acpP [b1094] and plsB [b4041]

93. Glycerol-3-phosphate acyltransferase (C18:1), EC 2.3.1.15
   Glycerol 3-phosphate + Cis-octadec-11-enoyl-[acyl-carrier protein] (n-C18:1) → 1-octadec-11-enoyl-sn-glycerol 3-phosphate + Acyl carrier protein  (cytosol)
   Genes: acpP [b1094] and plsB [b4041]

94. Phosphatidylserine syntase (n-C14:0)
   CDP-1,2-ditetradecanoylglycerol + L-Serine → CMP + H+ + Phosphatidylserine (ditetradecanoyl, n-C14:0)  (cytosol)
   Genes: pssA [b2585]

95. Phosphatidylserine decarboxylase (n-C14:0)
   H+ + Phosphatidylserine (ditetradecanoyl, n-C14:0) → CO2 + Phosphatidylethanolamine (ditetradecanoyl, n-C14:0)  (cytosol)
   Genes: psd [b4160]

96. Lysophospholipase L2 (acyltransferase, 2-acyl-glycerophosphoglycerol, n-C12:0)
   2-Acyl-sn-glycero-3-phosphoglycerol (n-C12:0) + Phosphatidylglycerol (didodecanoyl, n-C12:0) → Acyl phosphatidylglycerol (n-C12:0) + Glycerophosphoglycerol  (cytosol)
   Genes: pldB [b3825]

97. Phosphatidylserine syntase (n-C12:0), EC 2.7.8.8
   CDP-1,2-didodecanoylglycerol + L-Serine → CMP + H+ + Phosphatidylserine (didodecanoyl, n-C12:0)  (cytosol)
   Genes: pssA [b2585]

98. Phosphatidylserine decarboxylase (n-C12:0), EC 4.1.1.65
   H+ + Phosphatidylserine (didodecanoyl, n-C12:0) → CO2 + Phosphatidylethanolamine (didodecanoyl, n-C12:0)  (cytosol)
   Genes: psd [b4160]

99. Acylphosphatase (C12:0)
   Dodecanoly-phosphate (n-C12:0) + H2O → Dodecanoate (n-C12:0) + 2 H+ + Phosphate  (cytosol)
   Genes: yccX [b0968]

100. 2-acyl-glycerophospho-ethanolamine acyltransferase (n-C12:0)
   2-Acyl-sn-glycero-3-phosphoethanolamine (n-C12:0) + ATP + Dodecanoate (n-C12:0) → AMP + Phosphatidylethanolamine (didodecanoyl, n-C12:0) + Diphosphate  (cytosol)
   Genes: aas [b2836]

101. 2-acyl-glycerophospho-glycerol acyltransferase (n-C12:0)
   2-Acyl-sn-glycero-3-phosphoglycerol (n-C12:0) + ATP + Dodecanoate (n-C12:0) → AMP + Phosphatidylglycerol (didodecanoyl, n-C12:0) + Diphosphate  (cytosol)
   Genes: aas [b2836]

102. Acyl-(acyl carrier protein):phosphate acyltransferase (C14:0)
   H+ + Myristoyl-ACP (n-C14:0ACP) + Phosphate → Acyl carrier protein + Tetradecanoyl-phosphate (n-C14:0)  (cytosol)
   Genes: acpP [b1094] and plsX [b1090]

103. Acylphosphatase (C14:0)
   H2O + Tetradecanoyl-phosphate (n-C14:0) → 2 H+ + Phosphate + Tetradecanoate (n-C14:0)  (cytosol)
   Genes: yccX [b0968]

104. 2-acyl-glycerophospho-ethanolamine acyltransferase (n-C14:0)
   2-Acyl-sn-glycero-3-phosphoethanolamine (n-C14:0) + ATP + Tetradecanoate (n-C14:0) → AMP + Phosphatidylethanolamine (ditetradecanoyl, n-C14:0) + Diphosphate  (cytosol)
   Genes: aas [b2836]

105. 2-acyl-glycerophospho-glycerol acyltransferase (n-C14:0)
   2-Acyl-sn-glycero-3-phosphoglycerol (n-C14:0) + ATP + Tetradecanoate (n-C14:0) → AMP + Phosphatidylglycerol (ditetradecanoyl, n-C14:0) + Diphosphate  (cytosol)
   Genes: aas [b2836]

106. Acyl-(acyl carrier protein):phosphate acyltransferase (C14:1)
   H+ + Phosphate + Cis-tetradec-7-enoyl-[acyl-carrier protein] (n-C14:1) → Acyl carrier protein + Tetradecanoyl-phosphate (n-C14:1)  (cytosol)
   Genes: acpP [b1094] and plsX [b1090]

107. Acylphosphatase (C14:1)
   H2O + Tetradecanoyl-phosphate (n-C14:1) → 2 H+ + Phosphate + Tetradecenoate (n-C14:1)  (cytosol)
   Genes: yccX [b0968]

108. 2-acyl-glycerophospho-ethanolamine acyltransferase (n-C14:1)
   2-Acyl-sn-glycero-3-phosphoethanolamine (n-C14:1) + ATP + Tetradecenoate (n-C14:1) → AMP + Phosphatidylethanolamine (ditetradec-7-enoyl, n-C14:1) + Diphosphate  (cytosol)
   Genes: aas [b2836]

109. 2-acyl-glycerophospho-glycerol acyltransferase (n-C14:1)
   2-Acyl-sn-glycero-3-phosphoglycerol (n-C14:1) + ATP + Tetradecenoate (n-C14:1) → AMP + Phosphatidylglycerol (ditetradec-7-enoyl, n-C14:1) + Diphosphate  (cytosol)
   Genes: aas [b2836]

110. Acyl-(acyl carrier protein):phosphate acyltransferase (C16:0)
   H+ + Palmitoyl-ACP (n-C16:0ACP) + Phosphate → Acyl carrier protein + Hexadecanoyl-phosphate (n-C16:0)  (cytosol)
   Genes: acpP [b1094] and plsX [b1090]

111. Acylphosphatase (C16:0)
   H2O + Hexadecanoyl-phosphate (n-C16:0) → 2 H+ + Hexadecanoate (n-C16:0) + Phosphate  (cytosol)
   Genes: yccX [b0968]

112. 2-acyl-glycerophospho-ethanolamine acyltransferase (n-C16:0), EC 2.3.1.40
   2-Acyl-sn-glycero-3-phosphoethanolamine (n-C16:0) + ATP + Hexadecanoate (n-C16:0) → AMP + Phosphatidylethanolamine (dihexadecanoyl, n-C16:0) + Diphosphate  (cytosol)
   Genes: aas [b2836]

113. 2-acyl-glycerophospho-glycerol acyltransferase (n-C16:0)
   2-Acyl-sn-glycero-3-phosphoglycerol (n-C16:0) + ATP + Hexadecanoate (n-C16:0) → AMP + Phosphatidylglycerol (dihexadecanoyl, n-C16:0) + Diphosphate  (cytosol)
   Genes: aas [b2836]

114. Acyl-(acyl carrier protein):phosphate acyltransferase (C16:1)
   H+ + Cis-hexadec-9-enoyl-[acyl-carrier protein] (n-C16:1) + Phosphate → Acyl carrier protein + Hexadecanoyl-phosphate (n-C16:1)  (cytosol)
   Genes: acpP [b1094] and plsX [b1090]

115. Acylphosphatase (C16:1)
   H2O + Hexadecanoyl-phosphate (n-C16:1) → 2 H+ + Hexadecenoate (n-C16:1) + Phosphate  (cytosol)
   Genes: yccX [b0968]

116. 2-acyl-glycerophospho-ethanolamine acyltransferase (n-C16:1)
   2-Acyl-sn-glycero-3-phosphoethanolamine (n-C16:1) + ATP + Hexadecenoate (n-C16:1) → AMP + Phosphatidylethanolamine (dihexadec-9enoyl, n-C16:1) + Diphosphate  (cytosol)
   Genes: aas [b2836]

117. 2-acyl-glycerophospho-glycerol acyltransferase (n-C16:1)
   2-Acyl-sn-glycero-3-phosphoglycerol (n-C16:1) + ATP + Hexadecenoate (n-C16:1) → AMP + Phosphatidylglycerol (dihexadec-9-enoyl, n-C16:1) + Diphosphate  (cytosol)
   Genes: aas [b2836]

118. Acyl-(acyl carrier protein):phosphate acyltransferase (C18:0)
   H+ + Octadecanoyl-ACP (n-C18:0ACP) + Phosphate → Acyl carrier protein + Octadecanoyl-phosphate (n-C18:0)  (cytosol)
   Genes: acpP [b1094] and plsX [b1090]

119. Acylphosphatase (C18:0)
   H2O + Octadecanoyl-phosphate (n-C18:0) → 2 H+ + Octadecanoate (n-C18:0) + Phosphate  (cytosol)
   Genes: yccX [b0968]

120. 2-acyl-glycerophospho-ethanolamine acyltransferase (n-C18:0), EC 2.3.1.40
   2-Acyl-sn-glycero-3-phosphoethanolamine (n-C18:0) + ATP + Octadecanoate (n-C18:0) → AMP + Phosphatidylethanolamine (dioctadecanoyl, n-C18:0) + Diphosphate  (cytosol)
   Genes: aas [b2836]

121. 2-acyl-glycerophospho-glycerol acyltransferase (n-C18:0)
   2-Acyl-sn-glycero-3-phosphoglycerol (n-C18:0) + ATP + Octadecanoate (n-C18:0) → AMP + Phosphatidylglycerol (dioctadecanoyl, n-C18:0) + Diphosphate  (cytosol)
   Genes: aas [b2836]

122. Acyl-(acyl carrier protein):phosphate acyltransferase (C18:1)
   H+ + Cis-octadec-11-enoyl-[acyl-carrier protein] (n-C18:1) + Phosphate → Acyl carrier protein + Octadecanoyl-phosphate (n-C18:1)  (cytosol)
   Genes: acpP [b1094] and plsX [b1090]

123. Acylphosphatase (C18:1)
   H2O + Octadecanoyl-phosphate (n-C18:1) → 2 H+ + Octadecenoate (n-C18:1) + Phosphate  (cytosol)
   Genes: yccX [b0968]